Bloc1s6, Fbn1, Cdh11 mouse PMID:29112946
GO-CAM causal activity model. Organism: Mus musculus.

Activities:
1. activity of Bloc1s6 [genetic interaction: PMID 29112946]
   is causally upstream of or within gene expression [genetic interaction: PMID 29112946]

2. activity of Fbn1 [genetic interaction: PMID 29112946]
   is causally upstream of or within gene expression [genetic interaction: PMID 29112946]

3. activity of Cdh11 [mutant phenotype: PMID 29112946]
   is causally upstream of or within skin development [mutant phenotype: PMID 29112946]

Gene products: Bloc1s6, Cdh11, Fbn1